Signed pathway graph from Reactome. Organism: Homo sapiens.

tBID:BCL-2 activates or gives rise to (+) BAD:BCL-2; BID
AKT1 activates or gives rise to (+) BAD
BAD is released or formed from Calcineurin B complex, 143B:phospo-BAD complex
BAD activates or gives rise to (+) BAD:BCL-2; BID; BAD
143B:phospo-BAD complex is a complex of BAD, YWHAB
YWHAB is released or formed from 143B:phospo-BAD complex

Genes (4): AKT1, BAD, BID, YWHAB

Pathway: Activation of BAD and translocation to mitochondria